Reaction: 1,2-Diacyl-sn-glycerol(14:0/20:5(5Z,8Z,11Z,14Z,17Z)) (MNXM1091508) + Phosphatidylethanolamine(14:0/16:1(9Z)) (MNXM1093836) = Triacylglycerol (14:0/20:5(5Z,8Z,11Z,14Z,17Z)/16:1(9Z)) (MNXM1094164) + 1-tetradecanoyl-sn-glycero-3-phosphoethanolamine (MNXM1369092)
Not balanced or not checked.
Compounds:
- 1,2-Diacyl-sn-glycerol(14:0/20:5(5Z,8Z,11Z,14Z,17Z)) (MNXM1091508; biggM:12dgr140205n3)
- Phosphatidylethanolamine(14:0/16:1(9Z)) (MNXM1093836; biggM:pe1401619Z)
- Triacylglycerol (14:0/20:5(5Z,8Z,11Z,14Z,17Z)/16:1(9Z)) (MNXM1094164; biggM:tag140205n31619Z)
- 1-tetradecanoyl-sn-glycero-3-phosphoethanolamine (MNXM1369092; chebi:84299), C19H40NO7P, charge 0, SMILES CCCCCCCCCCCCCC(=O)OC[C@@H](O)COP(=O)([O-])OCC[NH3+]

The same reaction in each source database:
- BiGG: 1-Acyl-sn-glycero-3-phosphoethanolamine (n-C14:0) + Triacylglycerol (14:0/20:5(5Z,8Z,11Z,14Z,17Z)/16:1(9Z)) = 1,2-Diacyl-sn-glycerol(14:0/20:5(5Z,8Z,11Z,14Z,17Z)) + Phosphatidylethanolamine(14:0/16:1(9Z))

Names: Phospholipid: diacylglycerol acyltransferase (14:0/20:5(5Z,8Z,11Z,14Z,17Z)/16:1(9Z))

Source identifiers: BiGG PLDAGAT_MYRS_EPA_HDE_PE_9_c
MetaNetX MNXR161675
